Carboxyphosphamide <=> Nornitrogen mustard
KEGG reaction R08284

[Equation]
Carboxyphosphamide <=> Nornitrogen mustard

[Compounds]
Carboxyphosphamide (C07646, C7H15Cl2N2O4P)
Nornitrogen mustard (C16552, C4H9Cl2N)

[Substrate-product pairs]
Carboxyphosphamide / Nornitrogen mustard (RC02244)

[Pathways]
Drug metabolism - cytochrome P450 (map00982)

[Comment]
unclear reaction
incomplete reaction
